# Penconazole
KEGG compound C18801

Properties:
Formula: C13H15Cl2N3
Exact mass: 283.0643
Mol weight: 284.18

Classification:
Pesticides > Pesticides > Fungicides > Conazole fungicides

Cross-references:
CAS: 66246-88-6
PubChem: 124489475
